Empenthrin
KEGG compound C18524

## Properties
  Formula: C18H26O2
  Exact mass: 274.1933
  Mol weight: 274.40

## Classification
  Pesticides > Pesticides > Insecticides > Pyrethroid insecticides

## Cross-references
  CAS: 54406-48-3
  PubChem: 124489198
